# T-box(Thr) regulon

Organism: Streptococcus gallolyticus UCN34
Source: RegPrecise 3
Regulator type: RNA regulatory element
Size: 1 genes in 1 operons
Method: comparative genomics reconstruction; positions are relative to the first gene's start codon

Regulated operons:
Operon thrS
  Element: TATAATAACTTACGA... at -324 (score 67.5)
  thrS (GALLO_1579): Threonyl-tRNA synthetase (EC 6.1.1.3)

Biological process: Amino acid metabolism
Effector: Thr-tRNA
Regulator family: RF00230
Regulog: T-box(Thr) - Streptococcaceae
